Pathway: L-serine biosynthesis
Organism: Shouchella clausii (strain KSM-K16) (Alkalihalobacillus clausii)

Class: Amino-acid biosynthesis

Sub-pathway: L-serine from 3-phospho-D-glycerate
Step 2 of 3: Phosphoserine aminotransferase, gene serC (ABC1531), UniProt Q5WHT9, EC 2.6.1.52
  O-phospho-L-serine + 2-oxoglutarate = 3-phosphooxypyruvate + L-glutamate [RHEA:14329]
  4-(phosphooxy)-L-threonine + 2-oxoglutarate = (R)-3-hydroxy-2-oxo-4-phosphooxybutanoate + L-glutamate [RHEA:16573]
  Cofactors: pyridoxal 5'-phosphate
  Location: Cytoplasm
  Function: Catalyzes the reversible conversion of 3-phosphohydroxypyruvate to phosphoserine and of 3-hydroxy-2-oxo-4-phosphonooxybutanoate to phosphohydroxythreonine.
  Evidence for the pathway: by sequence model
